Circular RNA SERPINE2 promotes development of glioblastoma by regulating the miR-361-3p/miR-324-5p/BCL2 signaling pathway
Circular RNA SERPINE2 promotes development of glioblastoma by regulating the miR-361-3p/miR-324-5p/BCL2 signaling pathway. Deheng Li, et al. Mol Ther Oncolytics. 2021 Sep 24;22:483-494. PMC8433060, GA1

Figure
